# GMPPA
Organism: Homo sapiens
Identifier: Q96IJ6
Protein name: Mannose-1-phosphate guanylyltransferase regulatory subunit alpha

Regulation collected from pathway and interaction resources:
AR (Androgen receptor) regulates transcription of GMPPA [HTRIdb; PMID 20610535]
ESR1 (Estrogen receptor) regulates transcription of GMPPA [HTRIdb; PMID 18414489]
Binding partners, no direction known: BTC [HINT, InnateDB, IntAct; PMID 26871637, 25416956]; GMPPA [HINT, HPRD; PMID 33986552, 11082198]; GMPPB [HINT, HPRD, HuRI, IntAct, SPIKE; PMID 33961781, 33986552, 11082198, 16189514, 25416956, 31515488, 32296183]

Intercellular roles and location: intracellular